The Tension-induced Vesicle Fusion (TiVF) Family (TC 1.N.8)
===========================================================

Transporter Classification Database family. Class 1: Channels/Pores; subclass 1.N: .

The Tension-induced Vesicle Fusion (TiVF) Family Two distinct vesicle fusion pathways have been observed that depend on the initial vesicle tension (Gao et al. 2008). In pathway I, at low membrane tension, a flattened adhesion zone is formed between the vesicles, and one vesicle subsequently ruptures in this contact zone to form a hemifusion state. This state is unstable and eventually opens a pore to complete the fusion process. In pathway II, at higher tension, a stalk is formed during the fusion process that is then transformed by transmembrane pore formation into a fusion pore. Whereas pathway II resembles stalk pathways as observed in other simulation studies, fusion pathway I, which does not involve stalk formation. A statistical analysis of the various processes showed that fusion is the dominant pathway for releasing the tension of the vesicles. The functional dependence of the observed fusion time on membrane tension implied that the fusion process is completed by overcoming two energy barriers with scales of 13kBT and 11kBT. The fusion pore radius as a function of time has also been extracted from simulations, and provides a quantitative measure of the fusion dynamics (Gao et al. 2008).